S-adenosyl-L-methionine biosynthesis in Escherichia coli O17:K52:H18 (strain UMN026 / ExPEC)

Class: Amino-acid biosynthesis

Sub-pathway: S-adenosyl-L-methionine from L-methionine
Step 1 of 1: S-adenosylmethionine synthase, gene metK (ECUMN_3294), UniProt B7N7J5, EC 2.5.1.6
  L-methionine + ATP + H2O = S-adenosyl-L-methionine + phosphate + diphosphate [RHEA:21080]
  Cofactors: Mg(2+), K(+)
  Location: Cytoplasm
  Evidence for the pathway: by sequence model
